flaviolin dimer and mompain biosynthesis (MetaCyc pathway; reactions matched in BKMS-react)

1. 2 flaviolin + 2 reduced ferredoxin [iron-sulfur] cluster + 2 H+ + O2 = 3,3'-biflaviolin + 2 oxidized ferredoxin [iron-sulfur] cluster + 2 H2O
   enzyme: biflaviolin synthase (EC 1.14.19.69)
   note: also catalysing R08913   CYP158A1 [KO:K19628] prefers R08912, while CYP158A2 [KO:K13074] prefers R08913.; natural substrates, generic, protein
   ids: KEGG R08912; MetaCyc RXN-9932; BRENDA BR48981
2. 2 flaviolin + 2 reduced ferredoxin [iron-sulfur] cluster + 2 H+ + O2 = 3,8'-biflaviolin + 2 oxidized ferredoxin [iron-sulfur] cluster + 2 H2O
   enzyme: biflaviolin synthase (EC 1.14.19.69)
   note: also catalysing R08912   CYP158A1 [KO:K19628] prefers R08912, while CYP158A2 [KO:K13074] prefers R08913.; natural substrates, generic, protein
   ids: KEGG R08913; MetaCyc RXN-9933; BRENDA BR48982
3. 5 malonyl-CoA = 1,3,6,8-tetrahydroxynaphthalene + 5 CoA + 5 CO2 + H2O
   enzyme: 1,3,6,8-tetrahydroxynaphthalene synthase (EC 2.3.1.233)
   note: natural substrates
   ids: MetaCyc RXN-9931; BRENDA BR51041
4. flaviolin + NADH + H+ + dioxygen = mompain + NAD+ + H2O
   enzyme:  (EC 1.14.13)
   note: natural substrates
   ids: MetaCyc RXN-15585
5. 1,3,6,8-naphthalenetetrol + dioxygen = flaviolin + H2O + H+
   enzyme:  (EC 1.13.12);  (EC SPONTANEOUS)
   note: natural substrates; THN synthase, a type III polyketide synthase encoded by the rppA gene of |FRAME: TAX-100226|, catalyzes the sequential conversion of five molecules of malonyl-CoA to |FRAME: TETRAHYD-CPD|, which then undergoes spontaneous oxidation to |FRAME: CPD-10679| |CITS: [12905073][15659395]|.
   ids: MetaCyc RXN-15586,RXN-9930
Gene names in square brackets are Swiss-Prot proteins with that EC number.